ACE inhibitor pathway
Canis familiaris pathway, WikiPathways WP1151
This pathway was inferred from Homo sapiens pathway WP554(r30178)] with a 88% conversion rate.
Classified as: ACE inhibitor drug pathway

The renin-angiotensin-aldosterone system (RAAS) is central to the control of blood pressure and the target of several types of anti-hypertensive drugs. This pathway depicts a simplified representation of the pharmacodynamics (PD) of RAAS-acting drugs including candidate genes for the pharmacogenomics (PGx) of ACE inhibitors, angiotensin receptor blockers (ARBs), renin inhibitor aliskiren and aldosterone receptor antagonists.
Source: PharmGKB (http://www.pharmgkb.org/do/serve?objId=PA2023&objCls=Pathway)

Interactions (the order is not curated; it follows the arrows of the diagram):
1. AGT leads to Angiotensin I (catalysed by REN)
2. Angiotensin I is converted to Angiotensin II (catalysed by ACE)
3. Angiotensin II binds AGTR1
4. KNG1 leads to Bradykinin
5. Bradykinin binds BDKRB2 (catalysed by ACE)
6. BDKRB2 leads to NOS3
7. ACE Inhibitor inhibits ACE
8. AGTR2 leads to Aldosterone (dashed line)

Genes and proteins (8): AGT, ACE, KNG1, AGTR1, NOS3, AGTR2, REN, BDKRB2

Metabolites: Angiotensin I (PubChem-compound 3081372), ACE Inhibitor (CHEBI:35457), Aldosterone (KEGG Compound C01780), Bradykinin (HMDB0004246), Angiotensin II (HMDB0001035)

Diagram labels: Cell Membrane
References:
- Hamming I et al. (2007) The emerging role of ACE2 in physiology and disease. J Pathol. PMID 17464936